Reaction: NADP+ + trans-4-Hydroxy-L-proline <-> H+ + NADPH + L-1-Pyrroline-3-hydroxy-5-carboxylate (SABIO-RK)
Pathways: Arginine and proline metabolism; Metabolic pathways
KEGG Reaction: R03293